Pathway figure: Evidence-Based Chemotherapy for Oral Cancer: Focus on Drug Resistance Related to the Epithelial-Mesenchymal Transition
Paper: Overview of Evidence-Based Chemotherapy for Oral Cancer: Focus on Drug Resistance Related to the Epithelial-Mesenchymal Transition. Jingjing Sha, et al. Biomolecules. 2021 Jun;11(6):893. PMC8234904, F2
Automatic matches of the figure's words to Homo sapiens gene names (unchecked): PDK1, PTEN, SMAD2, SMAD3, SMAD4, SMAD7
Automatic matches of the figure's words to Mus musculus gene names (unchecked): Pdk1, Pten, Smad2, Smad3, Smad4, Smad7

Caption: A diagram of the NF-κB (canonical), PI3K/AKT, and TGF-β pathways. NF-κB is shown in the figure as a heterodimer consisting of p65 and p50 subunits. In the canonical pathway, NF-κB is bound and inhibited by IκBα proteins. Binding of proinflammatory cytokines, such as TNF-α, to specific transmembrane receptors activates the IKKβ protein, which phosphorylates IκBα and leads to its ubiquitination and, finally, to proteasomal degradation. In this process, ROS interact with NF-κB in various ways, such as by activating IKKβ or IκBα phosphorylation. The active NF-κB complex translocates to the nucleus. For optimal activation of the transcription of NF-κB for certain target genes, interaction with CBP or p300 is required [,]. PI3K consists of two domains, p110 and p85, but its activation requires adapter molecules, such as IRS1. Following activation and phosphorylation of the tyrosine kinase receptor (TKR) by growth factors, TKR will recruit PI3K, finally activating AKT by recruiting phosphoinositide-dependent kinase-1 (PDK1) to the kinase domain of AKT. AKT can subsequently affect downstream factors and activate mTORC1, thereby activating the entire pathway and regulating cell growth and apoptosis. AKT can also be activated by p38, which is controlled by the TGF-β pathway. Activated AKT inhibits IκBα and miR-200, while triggering IKKβ protein to further affect cell immunity, apoptosis, and proliferation []. In the TGF-β pathway, members of the TGF-β superfamily, such as TGF-β1, bind to the transmembrane receptor (TGF-β-R), resulting in phosphorylation of the cytoplasmic signaling molecules Smad2 and Smad3. The activated Smad2/3 bind to the signaling transducer, Smad4, and this newly formed complex translocates to the nucleus []. There is a great deal of crosstalk between these signaling pathways, and the translocation process can also be inhibited by peroxisome proliferator-activated receptor-γ (PPAR-γ), PTEN, or caspase-3. However, once the functions of the suppressors are inhibited, transcription factors, such as ZEB, vimentin, etc., will be activated and secreted into the extracellular environment, eventually leading to conversion of the microenvironment. p: phosphorylation, u: ubiquitination.
